A KEGG ortholog group

## Reactions catalysed
* UDP-2-acetamido-4-dehydro-2,6-dideoxyglucose + L-Glutamate <=> UDP-AATGal + 2-Oxoglutarate (R12906)
* UDP-2-acetamido-4-dehydro-2,6-dideoxyglucose + L-Glutamate <=> UDP-2-acetamido-4-amino-2,4,6-trideoxy-D-galactose + 2-Oxoglutarate (R13442)

## Pathways
* O-Antigen nucleotide sugar biosynthesis (map00541)
* Teichoic acid biosynthesis (map00552)
* Metabolic pathways (map01100)
* Biosynthesis of nucleotide sugars (map01250)

## Modules
* UDP-yelosamine biosynthesis, UDP-GlcNAc => UDP-yelosamine (M01033)
* UDP-D-FucNAc4N biosynthesis, UDP-GlcNAc => UDP-D-FucNAc4N (M01037)

The ortholog described above: UDP-4-amino-4,6-dideoxy-N-acetyl-beta-L-altrosamine / UDP-2-acetamido-4-dehydro-2,6-dideoxyglucose transaminase
KEGG ortholog K25626
Symbol: aatB, pat, wcfR
EC: 2.6.1.92, 2.6.1.-
